Candidate Homo sapiens genes, from OCR of the figure and alias matching: ARG2, CP, ARG1

Caption: The biosynthetic pathway for argyrin production in Cystobacter sp. SBCb004 (Arg1, radical SAM-dependent methyltransferase; Arg2/Arg3, nonribosomal peptide synthetases; Arg4, O‑methyltransferase; Arg5, tryptophan 2,3-dioxygenase). The initial tripeptide of the biosynthesis of the argyrins, i.e., the target for the mutasynthons of this work, is color coded as product of the Arg2 synthetase and in the resulting final argyrin molecule.
Paper: Chemical synthesis of tripeptide thioesters for the biotechnological incorporation into the myxobacterial secondary metabolite argyrin via mutasynthesis. David C B Siebert, et al. Beilstein J Org Chem. 2019;15:2922-2929. PMC6902895, F2
Pathway figure: The biosynthetic pathway for argyrin production in Cystobacter sp
